MNXR195982: malonyl-CoA:anthocyanidin-3-O-beta-D-glucoside 6''-O-malonyltransferase

Reaction: malonyl-CoA + Pelargonidin 3-glucoside = Pelargonidin 3-O-(6-O-malonyl-beta-D-glucoside) + CoA
Mass and charge balanced.
Compounds:
- malonyl-CoA (MNXM1106093; chebi:57384), C24H33N7O19P3S, charge -5, SMILES CC(C)(COP(=O)([O-])OP(=O)([O-])OC[C@H]1O[C@@H](N2C=NC3=C2N=CN=C3N)[C@H](O)[C@@H]1OP(=O)([O-])[O-])[C@@H](O)C(=O)NCCC(=O)NCCSC(=O)CC(=O)[O-]
- Pelargonidin 3-glucoside (MNXM1368464; seedM:cpd08919), C21H20O10, charge 0, SMILES O=C1C=C(O)C=C2OC(C3=CC=C(O)C=C3)=C(O[C@@H]3O[C@H](CO)[C@@H](O)[C@H](O)[C@H]3O)C=C12
- Pelargonidin 3-O-(6-O-malonyl-beta-D-glucoside) (MNXM1368886; seedM:cpd09273), C24H21O13, charge -1, SMILES O=C([O-])CC(=O)OC[C@H]1O[C@@H](OC2=C(C3=CC=C(O)C=C3)OC3=CC(O)=CC(=O)C3=C2)[C@H](O)[C@@H](O)[C@@H]1O
- CoA (MNXM727276; chebi:57287), C21H32N7O16P3S, charge -4, SMILES CC(C)(COP(=O)([O-])OP(=O)([O-])OC[C@H]1O[C@@H](N2C=NC3=C2N=CN=C3N)[C@H](O)[C@@H]1OP(=O)([O-])[O-])[C@@H](O)C(=O)NCCC(=O)NCCS
EC numbers: 2.3.1.171 (anthocyanin 6''-O-malonyltransferase)

The same reaction in each source database:
- ModelSEED rxn04616 (malonyl-CoA:anthocyanidin-3-O-beta-D-glucoside 6''-O-malonyltransferase; 6''-O-malonyltransferase; R06801; anthocyanin 6''-O-malonyltransferase; malonyl-CoA:anthocyanidin-3-O-beta-D-glucoside): Malonyl-CoA + Pelargonidin 3-glucoside = CoA + Pelargonidin 3-O-(6-O-malonyl-beta-D-glucoside)
